Primary carbon metabolism pathways: summary overview of all pathways included in the A. niger NRRL 3 manually curated carbon metabolic network
The gold-standard genome of Aspergillus niger NRRL 3 enables a detailed view of the diversity of sugar catabolism in fungi. M.V. Aguilar-Pontes, et al. Stud Mycol. 2018 Sep;91:61-78. PMC6231085, F1

Primary carbon metabolism pathways: summary overview of all pathways included in the A. niger NRRL 3 manually curated carbon metabolic network. Substrates are in green, reactions are depicted with an arrow, reversible reaction are indicated with double arrow. Enzyme Commission (EC) number for each reaction is indicated beside each reaction, while reactions are identified by numbers in brackets (for more information see ). Proteins assigned to the reactions are indicated in black, common gene name used in A. niger is noted beside the protein ID where possible. Characterised enzymes are in red, enzymes involved in more than one reaction are indicated in lighter colour. Dash lines connect metabolites from different pathways. * The enzymes associated to that reaction form a complex. Each pathway is highlighted with a background shade, the legend for the shades is on the right.
